Pyridoxine 5'-phosphate biosynthesis in Burkholderia cenocepacia (strain HI2424)

Class: Cofactor biosynthesis

Sub-pathway: pyridoxine 5'-phosphate from D-erythrose 4-phosphate
Step 3 of 5: Phosphoserine aminotransferase, gene serC (Bcen2424_1042), UniProt A0K5L8, EC 2.6.1.52
  O-phospho-L-serine + 2-oxoglutarate = 3-phosphooxypyruvate + L-glutamate [RHEA:14329]
  4-(phosphooxy)-L-threonine + 2-oxoglutarate = (R)-3-hydroxy-2-oxo-4-phosphooxybutanoate + L-glutamate [RHEA:16573]
  Cofactors: pyridoxal 5'-phosphate
  Location: Cytoplasm
  Evidence for the pathway: by sequence model
